MNXR119635: siroheme carboxy-lyase

Reaction: 12,18-didecarboxysiroheme + 2 CO2 = siroheme + 2 H(+)
Mass and charge balanced.
Compounds:
- 12,18-didecarboxysiroheme (MNXM1100874; seedM:cpd35389), C40H38FeN4O12, charge -6, SMILES CC1=C(CCC(=O)[O-])C2=CC3=C(CCC(=O)[O-])C(C)=C4C=C5[C@@H](CCC(=O)[O-])[C@](C)(CC(=O)[O-])C6=[N+]5[Fe-2]5(N2C1=C[C+]1N5C(=C6)[C@@H](CCC(=O)[O-])[C@]1(C)CC(=O)[O-])N43
- CO2 (MNXM13; chebi:16526), CO2, charge 0, SMILES O=C=O
- siroheme (MNXM1104857; chebi:60052), C42H36FeN4O16, charge -8, SMILES C[C@@]1(CC(=O)[O-])C2=CC3=[N+]4C(=CC5=C(CCC(=O)[O-])C(CC(=O)[O-])=C6C=C7[C@@H](CCC(=O)[O-])[C@](C)(CC(=O)[O-])C8=[N+]7[Fe-2]4(N2C(=C8)[C@H]1CCC(=O)[O-])N56)C(CCC(=O)[O-])=C3CC(=O)[O-]
- H(+) (MNXM1; mnx:PROTON), H, charge 1, SMILES [H+]
EC numbers: 4.1.1.111 (siroheme decarboxylase)

The same reaction in each source database:
- KEGG R12000 (siroheme carboxy-lyase): Siroheme <=> 12,18-Didecarboxysiroheme + 2 CO2
- MetaCyc RXN-15805: siroheme + 2 H+ => 12,18-didecarboxysiroheme + 2 CO2
- Rhea 19093: siroheme + 2 H(+) = 12,18-didecarboxysiroheme + 2 CO2
- ModelSEED rxn41217: 2 H+ + Siroheme = 2 CO2 + 12,18-didecarboxysiroheme
